Arabidopsis thaliana: enzymatic reactions outside pathways, EC 3.8

Source: AraCyc

Reactions:
- H2O + a 1-haloalkane => a primary alcohol + a halide anion + H+ (EC 3.8.1.5; HALOALKANE-DEHALOGENASE-RXN)
   enzyme: haloalkane dehalogenase, encoded by AT4G12830
